Hydrogel-mediated immunomodulatory mechanisms in BC therapy
Recent advances in application of hydrogel-based nanomaterials in breast cancer: from drug delivery, immunotherapy mechanisms to clinical applications. Yuanbing Xu, et al. J Nanobiotechnology. 2026;24(NA). PMC13123186, F9

Hydrogel-mediated immunomodulatory mechanisms in BC therapy. This mechanistic map outlines the mechanisms by which hydrogel-based nanomaterials modulate the immune system and exert diverse immunotherapeutic effects across three aspects. a. Innate immune regulation: regulating macrophage polarization; recruiting and activating neutrophils; inducing DCs maturation and activation; regulating the cGAS-STING pathway. b. Adaptive immune regulation: inducing T-cell maturation and differentiation; inducing B-cell maturation and differentiation, and production of specific antibodies; inducing immune cell death, and releasing damage-associated molecular patterns. c. Mucosal immune regulation: releasing nano-drugs from hydrogel to strengthen the skin-mucosal barrier against cancer cells, viruses, bacteria, or pathogenic factors, etc

Possible Homo sapiens genes, matched automatically to the figure's text: CD4, HMGB1, PYY
